zinc nitrate
Rattus norvegicus, Comparative Toxicogenomics Database, MeSH C042103

Zinc nitrate results in decreased activity of protein:
- G6pd (PMID 28557068)
